# Isoproterenol
KEGG compound C07056
Also called: Isoprenaline

Properties:
Formula: C11H17NO3
Exact mass: 211.1208
Mol weight: 211.26

Pathways:
Adrenergic signaling in cardiomyocytes (map04261)

Comment:
Same as: D08090

Cross-references:
CAS: 7683-59-2
PubChem: 9268
ChEBI: 64317
J-GLOBAL: J28.477G
